UMP biosynthesis via de novo pathway in Geobacter sulfurreducens (strain ATCC 51573 / DSM 12127 / PCA)

Class: Pyrimidine metabolism

Sub-pathway: (S)-dihydroorotate from bicarbonate
Step 2 of 3: Aspartate carbamoyltransferase catalytic subunit, gene pyrB (GSU1271), UniProt Q74DP5, EC 2.1.3.2
  carbamoyl phosphate + L-aspartate = N-carbamoyl-L-aspartate + phosphate + H(+) [RHEA:20013]
  Evidence for the pathway: by sequence model
Step 3 of 3: Dihydroorotase, gene pyrC (GSU1272), UniProt Q74DP4, EC 3.5.2.3
  (S)-dihydroorotate + H2O = N-carbamoyl-L-aspartate + H(+) [RHEA:24296]
  Cofactors: Zn(2+)
  Function: Catalyzes the reversible cyclization of carbamoyl aspartate to dihydroorotate.
  Evidence for the pathway: by sequence model

Sub-pathway: orotate from (S)-dihydroorotate (NAD(+) route)
Step 1 of 1: Dihydroorotate dehydrogenase B (NAD(+)), catalytic subunit, gene pyrD (GSU1755), UniProt Q74CB9, EC 1.3.1.14
  (S)-dihydroorotate + NAD(+) = orotate + NADH + H(+) [RHEA:13513]
  Cofactors: FMN
  Location: Cytoplasm

Sub-pathway: UMP from orotate
Step 2 of 2: Orotidine 5'-phosphate decarboxylase, gene pyrF (GSU1461), UniProt Q74D58, EC 4.1.1.23
  orotidine 5'-phosphate + H(+) = UMP + CO2 [RHEA:11596]
  Evidence for the pathway: by sequence model
